Type: protein
Organism: Homo sapiens

Curated causal relations that act on it:
- all-trans-retinoic acid (small molecule) increases the expression of [this protein] (indirect).
  Evidence (PMID 24816818; Mus musculus): These results demonstrate for the first time that atRA induces [this protein] expression in P19 cells, and suggest that [this protein] commits to the acquisition of neural fate in brain development.
- SPI1 (Transcription factor PU.1) increases the expression of [this protein] by transcriptional regulation (indirect).
  Evidence (PMID 24086757; Homo sapiens): We show that [this protein] is a direct target gene of the myeloid transcription factor PU.1, which is a key transcription factor for osteoclast gene expression

Regulated entity: TAL2
Identifier: Q16559
Protein name: T-cell acute lymphocytic leukemia protein 2